2 reactions in ModelSEED biochemistry, ordered through shared intermediates.

1. Cytidine aminohydrolase (rxn01368): H2O + H+ + Cytidine => NH3 + Uridine. EC 3.5.4.5; dG'0 -3.8 +/- 0.8 kcal/mol (openTECR)
2. Uridine:phosphate alpha-D-ribosyltransferase (rxn01366): Phosphate + Uridine <=> Uracil + Ribose 1-phosphate. EC 2.4.2.2, 2.4.2.3; dG'0 0.5 +/- 0.9 kcal/mol (openTECR)

Name of this MetaCyc pathway: pyrimidine ribonucleosides degradation
Classes: Pyrimidine Nucleobase Degradation; Pyrimidine Ribonucleoside Degradation; Pyrimidine Nucleotide Degradation; Nucleoside and Nucleotide Degradation; Degradation/Utilization/Assimilation
Contained in: superpathway of pyrimidine ribonucleosides degradation